Pyridoxal 5'-phosphate salvage in Blochmanniella pennsylvanica (strain BPEN)

Class: Cofactor metabolism

Sub-pathway: pyridoxal 5'-phosphate from pyridoxamine 5'-phosphate
Step 1 of 1: Pyridoxine/pyridoxamine 5'-phosphate oxidase, gene pdxH (BPEN_381), UniProt Q492T8, EC 1.4.3.5
  pyridoxamine 5'-phosphate + O2 + H2O = pyridoxal 5'-phosphate + H2O2 + NH4(+) [RHEA:15817]
  pyridoxine 5'-phosphate + O2 = pyridoxal 5'-phosphate + H2O2 [RHEA:15149]
  Cofactors: FMN
  Function: Catalyzes the oxidation of either pyridoxine 5'-phosphate (PNP) or pyridoxamine 5'-phosphate (PMP) into pyridoxal 5'-phosphate (PLP).
  Evidence for the pathway: by sequence model

Sub-pathway: pyridoxal 5'-phosphate from pyridoxine 5'-phosphate
Step 1 of 1: Pyridoxine/pyridoxamine 5'-phosphate oxidase, gene pdxH (BPEN_381), UniProt Q492T8, EC 1.4.3.5
  pyridoxamine 5'-phosphate + O2 + H2O = pyridoxal 5'-phosphate + H2O2 + NH4(+) [RHEA:15817]
  pyridoxine 5'-phosphate + O2 = pyridoxal 5'-phosphate + H2O2 [RHEA:15149]
  Cofactors: FMN
  Function: Catalyzes the oxidation of either pyridoxine 5'-phosphate (PNP) or pyridoxamine 5'-phosphate (PMP) into pyridoxal 5'-phosphate (PLP).
  Evidence for the pathway: by sequence model
